A mathematical model (Murinae)

Compartments: medium (size 1) BTO:0000316; cellsurface (size 1) GO:0009986; cell (size 1) GO:0005623

Species
- EpoR: in cellsurface; initial 76; UniProt P14753 Epor; KEGG K05079
- SAv: in medium; initial 999.293; UniProt P22629
- SAv_EpoR: in cellsurface; initial 0; UniProt P14753 Epor; UniProt P22629
- SAv_EpoRi: in cell; initial 0; UniProt P14753 Epor; UniProt P22629
- dSAvi: in cell; initial 0
- dSAve: in medium; initial 0

Reactions
1. reaction_1 (biochemical reaction): (nothing) => EpoR
   rate = kt * Bmax_SAv * cell
   GO:0032800
2. reaction_2 (degradation): EpoR => (nothing)
   rate = kt * EpoR * cell
   GO:0032801
3. reaction_3 (non-covalent binding): SAv + EpoR => SAv_EpoR
   rate = kon_SAv * SAv * EpoR * cell
   GO:0005102, GO:0005128
4. reaction_4 (dissociation): SAv_EpoR => SAv + EpoR
   rate = koff_SAv * SAv_EpoR * cell
   GO:0043241
5. reaction_5 (transport): SAv_EpoR => SAv_EpoRi
   rate = kt * SAv_EpoR * cell
   GO:0015031
6. reaction_6 (dissociation): SAv_EpoRi => SAv
   rate = kex_SAv * SAv_EpoRi * cell
   GO:0043241
7. reaction_7 (degradation): SAv_EpoRi => dSAvi
   rate = kdi * SAv_EpoRi * cell
   GO:0030163
8. reaction_8 (degradation): SAv_EpoRi => dSAve
   rate = kde * SAv_EpoRi * cell
   GO:0030163

Rules and equations
- SAv_medium = SAv + dSAve
- SAv_cells = SAv_EpoRi + dSAvi

Parameters
kt = 0.0329366 60*second^-1; Bmax_SAv = 76 1e-12*mole litre^-1; kon_SAv = 2.29402e-06 60*second^-1 1e-12*mole^-1 litre; koff_SAv = 0.00679946 60*second^-1; kex_SAv = 0.01101 60*second^-1; kdi = 0.00317871 60*second^-1; kde = 0.0164042 60*second^-1

This is Becker2010_EpoR_AuxiliaryModel (BioModels BIOMD0000000272).

Organism: Murinae
Publication: PMID 20488988
Annotated as: GO:0004900, KEGG ko04630, KEGG ko04640

This is the auxiliary model described in the article:
Covering a Broad Dynamic Range: Information Processing at the Erythropoietin Receptor
Verena Becker, Marcel Schilling, Julie Bachmann, Ute Baumann, Andreas Raue, Thomas Maiwald, Jens Timmer and Ursula Klingmüller; Science Published Online May 20, 2010; DOI: 10.1126/science.1184913 PMID: 20488988
Abstract:
Cell surface receptors convert extracellular cues into receptor activation, thereby triggering intracellular signaling networks and controlling cellular decisions. A major unresolved issue is the identification of receptor properties that critically determine processing of ligand-encoded information. We show by mathematical modeling of quantitative data and experimental validation that rapid ligand depletion and replenishment of cell surface receptor are characteristic features of the erythropoietin (Epo) receptor (EpoR). The amount of Epo-EpoR complexes and EpoR activation integrated over time corresponds linearly to ligand input, covering a broad range of ligand concentrations. This relation solely depends on EpoR turnover independent of ligand binding, suggesting an essential role of large intracellular receptor pools. These receptor properties enable the system to cope with basal and acute demand in the hematopoietic system.
SBML model exported from PottersWheel.
% PottersWheel model definition file
function m = BeckerSchilling2010_EpoR_AuxiliaryMode()
m = pwGetEmptyModel();
%% Meta information
m.ID = 'BeckerSchilling2010_EpoR_AuxiliaryMode'; m.name = 'BeckerSchilling2010_EpoR_AuxiliaryModel'; m.description = 'BeckerSchilling2010_EpoR_AuxiliaryModel'; m.authors = {'Verena Becker',' Marcel Schilling'}; m.dates = {'2010'}; m.type = 'PW-2-0-42';
%% X: Dynamic variables % m = pwAddX(m, ID, startValue, type, minValue, maxValue, unit, compartment, name, description, typeOfStartValue)
m = pwAddX(m, 'EpoR' , 76, 'fix' , 0, 10000, [], 'cell', [] , [] , [] , [] , 'protein.generic'); m = pwAddX(m, 'SAv' , 999.293, 'global', 900, 1100, [], 'cell', [] , [] , [] , [] , 'protein.generic'); m = pwAddX(m, 'SAv_EpoR' , 0, 'fix' , 0, 10000, [], 'cell', [] , [] , [] , [] , 'protein.generic'); m = pwAddX(m, 'SAv_EpoRi', 0, 'fix' , 0, 10000, [], 'cell', [] , [] , [] , [] , 'protein.generic'); m = pwAddX(m, 'dSAvi' , 0, 'fix' , 0, 10000, [], 'cell', [] , [] , [] , [] , 'protein.generic'); m = pwAddX(m, 'dSAve' , 0, 'fix' , 0, 10000, [], 'cell', [] , [] , [] , [] , 'protein.generic');
%% R: Reactions % m = pwAddR(m, reactants, products, modifiers, type, options, rateSignature, parameters, description, ID, name, fast, compartments, parameterTrunks, designerPropsR, stoichiometry, reversible)
m = pwAddR(m, { }, {'EpoR' }, { }, 'C' , [] , 'k1*k2', {'kt','Bmax_SAv'}, [], 'reaction0001'); m = pwAddR(m, {'EpoR' }, { }, { }, 'MA', [] , [] , {'kt' }, [], 'reaction0002'); m = pwAddR(m, {'SAv','EpoR'}, {'SAv_EpoR' }, { }, 'MA', [] , [] , {'kon_SAv' }, [], 'reaction0003'); m = pwAddR(m, {'SAv_EpoR' }, {'SAv','EpoR'}, { }, 'MA', [] , [] , {'koff_SAv' }, [], 'reaction0004'); m = pwAddR(m, {'SAv_EpoR' }, {'SAv_EpoRi' }, { }, 'MA', [] , [] , {'kt' }, [], 'reaction0005'); m = pwAddR(m, {'SAv_EpoRi' }, {'SAv' }, { }, 'MA', [] , [] , {'kex_SAv' }, [], 'reaction0006'); m = pwAddR(m, {'SAv_EpoRi' }, {'dSAvi' }, { }, 'MA', [] , [] , {'kdi' }, [], 'reaction0007'); m = pwAddR(m, {'SAv_EpoRi' }, {'dSAve' }, { }, 'MA', [] , [] , {'kde' }, [], 'reaction0008');
%% C: Compartments % m = pwAddC(m, ID, size, outside, spatialDimensions, name, unit, constant)
m = pwAddC(m, 'cell', 1);
%% K: Dynamical parameters % m = pwAddK(m, ID, value, type, minValue, maxValue, unit, name, description)
m = pwAddK(m, 'kt' , 0.0329366 , 'global', 1e-007, 1000); m = pwAddK(m, 'Bmax_SAv', 76 , 'fix' , 61 , 91 ); m = pwAddK(m, 'kon_SAv' , 2.29402e-006, 'global', 1e-007, 1000); m = pwAddK(m, 'koff_SAv', 0.00679946 , 'global', 1e-007, 1000); m = pwAddK(m, 'kex_SAv' , 0.01101 , 'global', 1e-007, 1000); m = pwAddK(m, 'kdi' , 0.00317871 , 'global', 1e-007, 1000); m = pwAddK(m, 'kde' , 0.0164042 , 'global', 1e-007, 1000);
%% Default sampling time points m.t = 0:3:99;
%% Y: Observables % m = pwAddY(m, rhs, ID, scalingParameter, errorModel, noiseType, unit, name, description, alternativeIDs, designerProps)
m = pwAddY(m, 'SAv + dSAve' , 'SAv_extracellular_obs'); m = pwAddY(m, 'SAv_EpoR' , 'SAv_cellsurface_obs' ); m = pwAddY(m, 'SAv_EpoRi + dSAvi', 'SAv_intracellular_obs');
%% S: Scaling parameters % m = pwAddS(m, ID, value, type, minValue, maxValue, unit, name, description)
m = pwAddS(m, 'scale_SAv_extracellular_obs', 1, 'fix', 0, 100); m = pwAddS(m, 'scale_SAv_cellsurface_obs' , 1, 'fix', 0, 100); m = pwAddS(m, 'scale_SAv_intracellular_obs', 1, 'fix', 0, 100);
%% Designer properties (do not modify) m.designerPropsM = [1 1 1 0 0 0 400 250 600 400 1 1 1 0 0 0 0];